Target: ARF4
Organism: Homo sapiens
Identifier: P18085
Protein name: ADP-ribosylation factor 4

Regulation collected from pathway and interaction resources:
EGFR (Epidermal growth factor receptor) activates ARF4 [CancerCellMap, HPRD, Lit-BM-17, NetPath, PhosphoPoint, SPIKE, Wang; PMID 12446727]
Signalling regulators without a cited paper, each activates ARF4: EGF [Wang]
AR (Androgen receptor) regulates transcription of ARF4 [HTRIdb; PMID 20610535]
MYC (Myc proto-oncogene protein) induces transcription of ARF4 [DoRothEA-A, HTRI, HTRIdb, RegNetwork, TRED, DoRothEA confidence A; PMID 12695333]
hsa-miR-221 targets the mRNA of ARF4 [miRTarBase; PMID 28025995, 28057486]
hsa-miR-1-3p targets the mRNA of ARF4 [miRecords; PMID 15685193]
Binding partners, no direction known: GAB2 [Cui2007, Wang]; RAB11FIP3 [DIP, HPRD; PMID 26258637, 10593962, 11481332]; RCHY1 [InnateDB, Lit-BM-17; PMID 21988832]

Intercellular roles and location: intracellular, ligand
NetPath pathways: Epidermal growth factor receptor (EGFR)